Regulon: RhaR regulon
Species: Streptomyces avermitilis MA-4680
Database: RegPrecise 3
Biological process: Rhamnose utilization
Effector: Rhamnose
Regulator family: LacI
Regulator locus tag: SAV_7422
Regulog: RhaR - Streptomycetaceae
Regulator type: Transcription factor
Regulation mode: repressor
Size: 18 genes in 4 operons
Method: comparative genomics reconstruction; positions are relative to the first gene's start codon

Regulated operons:
Operon rhaG-rhaH-rhaJ-rhaF-rhaM-rhaX-rhaR
  Site: CGTATGAAACGATTCAGGAG at -225 (score 5.9)
  rhaG (SAV_7416): L-rhamnose ABC transporter, duplicated ATP-binding component
  rhaH (SAV_7417): L-rhamnose ABC transporter, permease component 1
  rhaJ (SAV_7418): L-rhamnose ABC transporter, permease component 2
  rhaF (SAV_7419): L-rhamnose ABC transporter, periplasmic rhamnose-binding protein
  rhaM (SAV_7420): L-rhamnose mutarotase
  rhaX (SAV_7421): Putative rhamnoside hydrolase
  rhaR (SAV_7422): Rhamnose utilization transcriptional regulator RhaR, LacI family
Operon rhmA
  Site: GCTGTGAATCGATTCACCTT at -155 (score 4.3)
  rhmA (SAV_828): rhamnosidase
Operon rhiL-rhiF-rhiG-SAV_6815
  Site: TACTTGAAACGATTCATGAC at -52 (score 4.7)
  rhiL (SAV_6812): Putatuve rhamnogalacturonides ABC transporter, substrate-binding protein
  rhiF (SAV_6813): Putatuve rhamnogalacturonides ABC transporter, permease component 1
  rhiG (SAV_6814): Putatuve rhamnogalacturonides ABC transporter, permease component 2
  SAV_6815: hypothetical protein
Operon rhaI-rhaEW-rhaB-lldE-lldF-lldG
  Site: CTCCTGAATCGTTTCATACG at -56 (score 5.9)
  rhaI (SAV_7415): L-rhamnose isomerase (EC 5.3.1.14)
  rhaEW (SAV_7414): Rhamnulose-1-phosphate aldolase (EC 4.1.2.19) / Lactaldehyde dehydrogenase (EC 1.2.1.22)
  rhaB (SAV_7413): Rhamnulokinase (EC 2.7.1.5)
  lldE (SAV_7412): L-lactate dehydrogenase, Fe-S oxidoreductase subunit
  lldF (SAV_7411): L-lactate dehydrogenase, iron-sulfur cluster-binding subunit
  lldG (SAV_7410): L-lactate dehydrogenase, hypothetical subunit
